MNXR202884: 3-O-beta-D-glucopyranosyl-beta-D-glucuronide phosphorylase

Reaction: alpha-D-glucose 1-phosphate (MNXM1364214) + aldehydo-D-glucuronate (MNXM147428) = 3-O-beta-D-glucosyl-D-glucuronate (MNXM150989) + phosphate (MNXM9)
Mass and charge balanced.
Compounds:
- alpha-D-glucose 1-phosphate (MNXM1364214; chebi:58601), C6H11O9P, charge -2, SMILES O=P([O-])([O-])O[C@H]1O[C@H](CO)[C@@H](O)[C@H](O)[C@H]1O
- aldehydo-D-glucuronate (MNXM147428; chebi:142686), C6H9O7, charge -1, SMILES O=C[C@H](O)[C@@H](O)[C@H](O)[C@H](O)C(=O)[O-]
- 3-O-beta-D-glucosyl-D-glucuronate (MNXM150989; chebi:76826), C12H19O12, charge -1, SMILES O=C[C@H](O)[C@@H](O[C@@H]1O[C@H](CO)[C@@H](O)[C@H](O)[C@H]1O)[C@H](O)[C@H](O)C(=O)[O-]
- phosphate (MNXM9; chebi:43474), HO4P, charge -2, SMILES [H]OP(=O)([O-])[O-]
EC numbers: 2.4.1.392 (3-O-beta-D-glucopyranosyl-beta-D-glucuronide phosphorylase)

The same reaction in each source database:
- Rhea 78711: 3-O-beta-D-glucosyl-D-glucuronate + phosphate = aldehydo-D-glucuronate + alpha-D-glucose 1-phosphate
